# LY96
Organism: Homo sapiens
Identifier: Q9Y6Y9
Protein name: Lymphocyte antigen 96

Regulation collected from pathway and interaction resources:
- SFTPD (Pulmonary surfactant-associated protein D) acts on LY96 [CellTalkDB, Fantom5, InnateDB, STRING, iTALK; PMID 18991397, 18990700]
- BGN (Biglycan) acts on LY96 [CellTalkDB, EMBRACE, Fantom5, STRING, Wang, iTALK; PMID 32196115]
- LYN (Tyrosine-protein kinase Lyn) acts on LY96 [PhosphoSite, iPTMnet; PMID 21918188]
- MYC (Myc proto-oncogene protein) inhibits LY96 [SPIKE; PMID 17093053]
- SPI1 (Transcription factor PU.1) acts on LY96 [SPIKE; PMID 19632992]
- Signalling regulators without a cited paper, each activates LY96: CD14, IL10 [Wang]
- CREB5 (Cyclic AMP-responsive element-binding protein 5) represses transcription of LY96 [SIGNOR, TRRUST, DoRothEA confidence D; PMID 21132541]
- ELK1 (ETS domain-containing protein Elk-1) regulates transcription of LY96 [DoRothEA-reviews, DoRothEA confidence A; PMID 19687146]
- FOXP3 (Forkhead box protein P3) regulates transcription of LY96 [HTRIdb; PMID 20554955]
- SPI1 (Transcription factor PU.1) induces transcription of LY96 [ARACNe-GTEx, ExTRI, PAZAR, TFe, DoRothEA confidence A; PMID 19632992]
- STAT1 (Signal transducer and activator of transcription 1-alpha/beta) induces transcription of LY96 [ExTRI, PAZAR, TRRUST, DoRothEA confidence A; PMID 21572044]
- Phosphorylation at Tyr22 by LYN [PhosphoSite]
- Phosphorylation at Tyr131 by LYN [PhosphoSite]
- Binding partners, no direction known: LY86 [HINT, InnateDB; PMID 15852007, 19060881]; TLR2 [HPRD, InnateDB, Wang; PMID 11160242]

Intercellular roles and location: cell surface, extracellular, intracellular, ligand, plasma membrane transmembrane, secreted